Protein-protein interaction (PPI) analysis of differentially expressed alternative splicing (DEAS) events
Profiles of alternative splicing landscape in breast cancer and their clinical significance: an integrative analysis based on large-sequencing data. Jun-Xian Du, et al. Ann Transl Med. 2021 Jan;9(1):58. PMC7859793, F5

Protein-protein interaction (PPI) analysis of differentially expressed alternative splicing (DEAS) events. (A) PPI network of DEAS events identified by Cytoscape. Genes with DEAS events were represented by nodes. The AS type, change patterns, and |log2FC| were denoted as the shape, color and size of nodes, respectively. Potential interactions between the corresponding proteins were indicated by edges. (B) Top 10 genes ranked by degree. (C) KEGG analysis of the corresponding proteins potentially participating in the PPI network. The larger nodes represented KEGG signaling pathway and the smaller nodes represented pathway-related enriched genes.

Text mining of the figure suggests these Homo sapiens genes: PIDD1, AR, SLMAP, RCAN2, SVIL, NUMB, LSP1, ARHGEF4, ARHGEF11, GSN, ARHGAP22, ARHGAP19, ISLR, FGF1, PLCD1, PICALM, F8, GNAS, SYNC, VCAN, MAPK7, CTNND1, CAMKK2, ACAN, INSR, LEPR, COX14, MYLK, RUNX2, NR1H3, TMEM237, SPTBN1, NCOR2, EXOC1, NEK2, CENPI, CENPK, TANK, SMARCC2, TECR, RARA, TROAP, KIF4A, NTM, AN, SSBP3, PPFIBP1, ZNF2, CLSPN, PTPRS, RPL21, RPL3, CD44, EZH2, CHEK1, KIF23, APP, PIK3R1
